Cholesterol degradation in Rhodococcus jostii (strain RHA1)

Class: Steroid metabolism

Member: (7aS)-7a-methyl-1,5-dioxo-2,3,5,6,7,7a-hexahydro-1H-indene-carboxyl-CoA hydrolase, gene echA20 (RHA1_ro04652), UniProt Q0S7P8, EC 4.1.99.-
  (7aS)-7a-methyl-1,5-dioxo-2,3,5,6,7,7a-hexahydro-1H-indene-carboxyl-CoA + H2O => (3E)-2-(2-carboxylatoethyl)-3-methyl-6-oxocyclohex-1-ene-1-carboxyl-CoA + H(+) [RHEA:66360] PMID:28377529
  Evidence for the pathway: experimental (PMID:28377529)
Member: Cholesterol ring-cleaving hydrolase IpdA subunit, gene ipdA (RHA1_ro04651), UniProt Q0S7P9, EC 4.1.99.-
  (3E)-2-(2-carboxylatoethyl)-3-methyl-6-oxocyclohex-1-ene-1-carboxyl-CoA + H2O => 6-methyl-3,7-dioxodecanedioyl-CoA [RHEA:66364] PMID:29581275
  Function: Involved in the final steps of cholesterol and steroid degradation (PubMed:28377529, PubMed:29581275). Opens the last steroid ring of cholesterol by catalyzing the hydrolysis of (3E)-2-(2-carboxylatoethyl)-3-methyl-6-oxocyclohex-1-ene-1-carboxyl-CoA (COCHEA-CoA) to 6-methyl-3,7-dioxodecanedioyl-CoA (MeDODA-CoA) (Probable) (PubMed:29581275).
  Evidence for the pathway: experimental (PMID:28377529)
Member: Cholesterol ring-cleaving hydrolase IpdB subunit, gene ipdB (RHA1_ro04650), UniProt Q0S7Q0, EC 4.1.99.-
  (3E)-2-(2-carboxylatoethyl)-3-methyl-6-oxocyclohex-1-ene-1-carboxyl-CoA + H2O => 6-methyl-3,7-dioxodecanedioyl-CoA [RHEA:66364] PMID:29581275
  Evidence for the pathway: experimental (PMID:28377529)
Member: (3aS,4S,5R,7aS)-5-hydroxy-7a-methyl-1-oxo-octahydro-1H-indene-4-carboxyl-CoA dehydrogenase, gene ipdC (RHA1_ro04649), UniProt Q0S7Q1, EC 1.3.1.-
  (3aS,4S,5R,7aS)-5-hydroxy-7a-methyl-1-oxo-octahydro-1H-indene-4-carboxyl-CoA + NAD(+) => (5R,7aS)-5-hydroxy-7a-methyl-1-oxo-2,3,5,6,7,7a-hexahydro-1H-indene-carboxyl-CoA + NADH + H(+) [RHEA:66352]
  Evidence for the pathway: experimental (PMID:28377529)
